# phosphonoacetaldehyde dehydrogenase
KEGG ortholog K00206
Symbol: phnY
EC: 1.2.1.-

Reactions catalysed:
- Phosphonoacetaldehyde + NAD+ + H2O <=> Phosphonoacetate + NADH + H+ (R04251)

Pathways:
- Phosphonate and phosphinate metabolism (map00440)
- Metabolic pathways (map01100)
- Microbial metabolism in diverse environments (map01120)

Cross-references:
- COG: COG1012

References:
- Agarwal V et al. Structure and function of phosphonoacetaldehyde dehydrogenase: the missing link in phosphonoacetate formation. Chem Biol 21:125-35 (2014) doi:10.1016/j.chembiol.2013.11.006
